Signed pathway graph from NCI-PID. Organism: Homo sapiens.

ARF6/GDP activates or gives rise to (+) GDP; ARF6/GTP
GTP activates or gives rise to (+) GDP; ARF6/GTP
CRKL/CBL activates or gives rise to (+) PAK1
PI3K activates or gives rise to (+) PAK1
RAC1/GDP activates or gives rise to (+) PAK1
alphaL/beta2 Integrin promotes (+) cell adhesion (process)
p130Cas/Crk/Dock1 activates or gives rise to (+) PAK1
PXN is released or formed from alpha4/beta1 Integrin/Paxillin
alpha4/beta7 Integrin/Paxillin is a complex of PXN, alpha4/beta7 Integrin
alpha4/beta1 Integrin/Paxillin/VCAM1 is a complex of VCAM1, alpha4/beta7 Integrin/Paxillin
alpha4/beta1 Integrin/Paxillin/VCAM1 promotes (+) cell adhesion (process)
alpha4/beta1 Integrin/Paxillin is a complex of PXN, alpha4/beta1 Integrin
alpha4/beta1 Integrin/Paxillin/GIT1 is a complex of GIT1, alpha4/beta1 Integrin/Paxillin
alpha4/beta1 Integrin/Paxillin/GIT1 inhibits (-) PAK1; ARF6/GTP
ARF6/GTP activates or gives rise to (+) PAK1
PAK1 promotes (+) lamellipodium assembly (process)
alpha4/beta1 Integrin is a complex of PRKACA, alpha4/beta1 Integrin/Paxillin
alpha4/beta1 Integrin/Paxillin/Talin is a complex of TLN1, alpha4/beta1 Integrin/Paxillin
alpha4/beta1 Integrin/Paxillin/Talin/Actin Cytoskeleton is a complex of actin cytoskeleton, alpha4/beta1 Integrin/Paxillin/Talin
alpha4/beta1 Integrin/Paxillin/Talin/Actin Cytoskeleton promotes (+) cell adhesion (process)

Genes (10): ARF6, CBL, CRKL, GIT1, PAK1, PRKACA, PXN, RAC1, TLN1, VCAM1

Pathway: Paxillin-dependent events mediated by a4b1